Organism: Pseudoalteromonas translucida (strain TAC 125)

Sub-pathway: (R)-pantoate from 3-methyl-2-oxobutanoate
Step 1 of 2: 3-methyl-2-oxobutanoate hydroxymethyltransferase, gene panB (PSHAa0602), UniProt Q3ILK1, EC 2.1.2.11
  (6R)-5,10-methylene-5,6,7,8-tetrahydrofolate + 3-methyl-2-oxobutanoate + H2O = 2-dehydropantoate + (6S)-5,6,7,8-tetrahydrofolate [RHEA:11824]
  Cofactors: Mg(2+)
  Location: Cytoplasm
  Function: Catalyzes the reversible reaction in which hydroxymethyl group from 5,10-methylenetetrahydrofolate is transferred onto alpha-ketoisovalerate to form ketopantoate.
  Evidence for the pathway: by sequence model

Sub-pathway: (R)-pantothenate from (R)-pantoate and beta-alanine
Step 1 of 1: Pantothenate synthetase, gene panC (PSHAa0601), UniProt Q3ILL1, EC 6.3.2.1
  (R)-pantoate + beta-alanine + ATP = (R)-pantothenate + AMP + diphosphate + H(+) [RHEA:10912]
  Location: Cytoplasm
  Function: Catalyzes the condensation of pantoate with beta-alanine in an ATP-dependent reaction via a pantoyl-adenylate intermediate.
  Evidence for the pathway: by sequence model

Pathway: (R)-pantothenate biosynthesis (cofactor biosynthesis) in Pseudoalteromonas translucida (strain TAC 125).
